Pathway figure: Proposed role of CnPlc1 in pathogenicity-related signaling in C
Paper: Role of Phospholipases in Fungal Fitness, Pathogenicity, and Drug Development – Lessons from Cryptococcus Neoformans. Julianne Teresa Djordjevic. Front Microbiol. 2010;1:125. PMC3109512, Figure 3
Automatic matches of the figure's words to Homo sapiens gene names (unchecked): GPR4, CAT, CS, CNA1, NRG1

Caption: Proposed role of CnPlc1 in pathogenicity-related signaling in C. neoformans. 1. Cyclic AMP (cAMP)/Protein kinase A (Pka) signaling pathway. A change in extracellular nutrient levels trigger activation of the integral membrane-associated G-protein coupled receptor, GPR4, causing its associated Gα subunit (Gpa1) to activate adenylyl cyclase (Cac1), resulting in production of cAMP. cAMP binds to regulatory subunits (Pkr1) of the Pka complex (not shown) to release an active form of the catalytic subunit (Pka1), which phosphorylates the transcription factor, Nrg1. A GTPase-activating protein (Crg2) negatively regulates Gpa1. Gib2, Gβ subunit. Based on studies in S. cerevisiae and our own published and preliminary data in C. neoformans demonstrating the requirement for CnPlc1 in melanin production (via LAC1 transcription), capsule production and secretion of virulence determinants (Chayakulkeeree et al., ), CnPlc1 may be linked to cAMP signaling possibly by regulating the activation of Gpa1 as indicated by the dashed line. Lac1, Laccase 1; GXM, glucuronic acid-xylose-mannan. 2. Ca2+/calcineurin signaling pathway. This pathway primarily regulates high temperature growth in C. neoformans, but not in S. cerevisiae. High temperatures may trigger CnPlc1 to hydrolyse PIP2, producing IP3, which potentially raises intracellular Ca2+ (see dashed line) by regulating Ca2+ pumps/channels in the plasma membrane and ER. Cytosolic Ca2+ is sensed by calmodulin (Cam1), which activates calmodulin kinases (CaMKs) (not shown) and the calcineurin complex (Cna1 and Cnb1) to support growth at 37°C. Cyclosporine A (CsA) and FK506, bind cyclophilin A and FKBP12, respectively, to inhibit calcineurin; PIP2, phosphatidylinositol 4,5-bisphosphate. Calcineurin is also essential for hyphal elongation during mating and monokaryotic fruiting (not shown). 3. Pkc1/Mpk1 MAPK signaling pathway. This pathway conveys cell wall perturbation signals detected by unknown membrane sensors, to the nucleus. CnPlc1 is essential for activation of Mpk1 in response to cell wall perturbation in a process that may, or may not be, mediated by activation of Pkc1 via the CnPlc1 hydrolysis product, DAG (see dashed line). Activated Pkc1 phosphorylates MAPKKK (Bck1) and subsequent phosphorylations of MAPKK (Mkk2) by Bck1 and MAPK (Mpk1) by Mkk2 to upregulate transcription of FKS1, which encodes β-1,3-glucan synthase. Expression of FKS1 is also negatively regulated by calcineurin. DAG produced by the sphingolipid synthetic pathway enzyme inositolphosphoceramide 1 synthase (Ipc1), and possibly by CnPlc1, also activates CnPkc1 to regulate melanin production independently of Mpk1 activation (Heung et al., ). Pkc1 is also required for host temperature growth (Gerik et al., ).
